sufR regulon
Corynebacterium glutamicum ATCC 13032, Abasy Atlas

Regulator gene: cg1765

Repressed targets (7):
- sufC (cg1762), Iron-regulated ABC transporter ATPase subunit: strong evidence
- sufD (cg1763), components of an uncharacterized iron-regulated ABC-type transporter: strong evidence
- cg1759: strong evidence
- sufR (cg1765), transcriptional regulator: strong evidence
- sufS (cg1761), cysteine desulfhydrase / selenocysteine lyase: strong evidence
- sufU (cg1760), NifU homologs involved in Fe-S cluster formation: strong evidence
- cg1764, component of an uncharacterized iron-regulated ABC-type transporter: strong evidence
